Organism: Homo sapiens
Location: Cell membrane; Multi-pass membrane protein
General function: Involved in inorganic phosphate transmembrane transporter activity
Specific function: Sodium-phosphate symporter which seems to play a fundamental housekeeping role in phosphate transport by absorbing phosphate from interstitial fluid for normal cellular functions such as cellular metabolism, signal transduction, and nucleic acid and lipid synthesis. In vitro, sodium-dependent phosphate uptake is not siginificantly affected by acidic and alkaline conditions, however sodium-independent phosphate uptake occurs at acidic conditions. May play a role in extracellular matrix, cartilage and vascular calcification. Functions as a retroviral receptor and confers human cells susceptibility to infection to amphotropic murine leukemia virus (A-MuLV), 10A1 murine leukemia virus (10A1 MLV) and some feline leukemia virus subgroup B (FeLV-B) variants.
Domains: PHO4 (PF01384)

Associated metabolites:
Sodium; Phosphate

Gene Ontology:
Biological process: virus-host interaction
Cellular component: integral to plasma membrane
Component: membrane; cell part
Function: inorganic phosphate transmembrane transporter activity; phosphate transmembrane transporter activity; inorganic anion transmembrane transporter activity; anion transmembrane transporter activity; substrate-specific transmembrane transporter activity; ion transmembrane transporter activity; transmembrane transporter activity; transporter activity
Molecular function: inorganic phosphate transmembrane transporter activity; sodium:phosphate symporter activity; receptor activity
Process: transport; establishment of localization; ion transport; anion transport; inorganic anion transport; phosphate transport

References:
PMID 14702039, PMID 15489334, PMID 19413330, PMID 18083107, PMID 8302848, PMID 11356966, PMID 9151850, PMID 11435563, PMID 12205090, PMID 15955065, PMID 16790504

Protein: Sodium-dependent phosphate transporter 2 (gene SLC20A2, UniProt Q08357, HMDBP02976, locus 8p11.21); also called GLVR-2, Gibbon ape leukemia virus receptor 2, Phosphate transporter 2, PiT-2, Pit2, Solute carrier family 20 member 2, hPit2